The rationale for the development of DNA damage response inhibitors
Inhibiting the DNA damage response as a therapeutic manoeuvre in cancer. N J Curtin. Br J Pharmacol. 2013 Aug;169(8):1745-1765. PMC3753833, F2

The rationale for the development of DNA damage response inhibitors. For chemo- and radiosensitization (left panel), the rationale is that by inhibiting repair, DNA damage that would otherwise be repairable and survivable persists, causing cell death. For synthetic lethality, the rationale is that there may be two repair components, A and B, that complement each other in a kind of functional redundancy. Loss of one pathway (A) creates the genomic instability that enables cancer to develop, but the cell is now completely reliant on the other component (B) such that inhibition of B causes the death of the tumour cell but not the normal cell, which still retains repair component A.
